Curated chemical-gene interactions, Comparative Toxicogenomics Database
Organism: Squalus acanthias

Interactions in context:
- [Colforsin co-treated with the compound] promotes the reaction [CFTR protein results in increased transport of Chlorides] (PMID 16236827)
- Mercuric Chloride inhibits the reaction [[Colforsin co-treated with the compound] promotes the reaction [CFTR protein results in increased transport of Chlorides]] (PMID 16236827)

Compound: 1-Methyl-3-isobutylxanthine (MeSH D015056)
